RHEA:30839: UDP-N-acetyl-L-fucosamine synthase

Enzyme classification: EC 5.1.3.28, UDP-N-acetyl-L-fucosamine synthase
Equation: UDP-2-acetamido-2,6-dideoxy-beta-L-talose = UDP-N-acetyl-beta-L-fucosamine
Participants:
- UDP-2-acetamido-2,6-dideoxy-beta-L-talose [UDP-2-acetamido-2,6-dideoxy-β-L-talose(2−)]: CHEBI:62372; formula C17H25N3O16P2, charge -2; SMILES CC(=O)N[C@H]1[C@@H](OP(=O)([O-])OP(=O)([O-])OC[C@H]2O[C@@H](n3ccc(=O)[nH]c3=O)[C@H](O)[C@@H]2O)O[C@@H](C)[C@@H](O)[C@H]1O
- UDP-N-acetyl-beta-L-fucosamine [UDP-N-acetyl-β-L-fucosamine(2−)]: CHEBI:62241; formula C17H25N3O16P2, charge -2; SMILES CC(=O)N[C@@H]1[C@@H](OP(=O)([O-])OP(=O)([O-])OC[C@H]2O[C@@H](n3ccc(=O)[nH]c3=O)[C@H](O)[C@@H]2O)O[C@@H](C)[C@@H](O)[C@H]1O
Reaction SMILES (left to right): CC(=O)N[C@H]1[C@@H](OP(=O)([O-])OP(=O)([O-])OC[C@H]2O[C@@H](N3C=CC(=O)NC3=O)[C@H](O)[C@@H]2O)O[C@@H](C)[C@@H](O)[C@H]1O>>CC(=O)N[C@@H]1[C@@H](OP(=O)([O-])OP(=O)([O-])OC[C@H]2O[C@@H](N3C=CC(=O)NC3=O)[C@H](O)[C@@H]2O)O[C@@H](C)[C@@H](O)[C@H]1O
Status: approved, chemically balanced.
Cross-references: MetaCyc RXN-14761; KEGG R10676

Enzymes curated in Swiss-Prot (1 proteins, 1 organisms):
- Pseudomonas aeruginosa: wbjD, UDP-N-acetyl-L-fucosamine synthase (Q9XC59; physiological direction left-to-right; experimental; PMID:12464616, PMID:15778500)

Literature: PMID:12464616, PMID:15778500
